Curated chemical-gene interactions, Comparative Toxicogenomics Database
Organism: Homo sapiens

The compound results in decreased expression of protein:
- PLAT (PMID 16202731)

Compound: HMR 3339 (MeSH C495287)
